Relations of Homo sapiens CRBN in Comparative Toxicogenomics Database, through Pathway Commons
Pathway Commons computed the links between genes from records about chemicals. Many just mean that two genes share a chemical or a treatment in the cited papers.

CRBN has its expression controlled by PIK3CA [PMID 20453058].
CRBN has its state changed by ABCC1 [PMID 12018890, 23052202, 26598702]; AQP9 [PMID 15336539, 16968895, 19100828, 23563754, 25953102, 26598702]; CSF3 [PMID 22940758, 26598702]; SLC2A1 [PMID 17064664, 26598702].
CRBN is affected by Arsenic Trioxide [PMID 26598702]; Lactic Acid [PMID 30851411]; N(alpha)-methyl-L-tryptophan [PMID 31054353]; Selenium [PMID 19244175]; benzo[a]pyrene [PMID 27901495]; benzo[a]pyrene diol epoxide I [PMID 20018196]; bisphenol A [PMID 33376534]; cobalt dichloride [PMID 19320972, 19376846, 24386269]; copper(II) sulfate [PMID 19549813]; cylindrospermopsin [PMID 24921660]; dexamethasone [PMID 29928335]; dicrotophos [PMID 28302478]; disodium selenite [PMID 18175754]; formaldehyde [PMID 23649840]; lenalidomide [PMID 25043012]; methyl methanesulfonate [PMID 23649840]; methylmercury chloride [PMID 28001369]; ozone [PMID 35430440]; phenobarbital [PMID 19159669]; pomalidomide [PMID 25043012, 29928335]; sunitinib [PMID 31533062]; testosterone [PMID 33359661]; thalidomide [PMID 25043012]; valproic acid [PMID 23179753, 29154799].
CRBN is in a complex with DDB1 [PMID 14681455, 20223979, 25108355, 34553266, 35101445]; MEIS2; SALL4.